Protein: Themis2 (thymocyte selection associated family member 2)
Species: Mus musculus
Database: PhosphoSitePlus regulatory sites
Protein type: Adaptor/scaffold; Cell adhesion; Motility/polarity/chemotaxis
UniProt: Q91YX0

Modified sites with a known effect (1):
- Y660 phosphorylation: PDMDDHDyEEI____ | function: molecular association, regulation | protein binding: LYN (induced); GRB2 (induced) | note: promotes LPS-induced TNF production | PMID 20644716
